MNXR153587: Methionyl-tRNA formyltransferase

Reaction: (6R)-10-formyltetrahydrofolate (MNXM1102376) + L-Methionyl-tRNA (Met) (MNXM741322) = (6S)-5,6,7,8-tetrahydrofolate (MNXM1103936) + N-Formylmethionyl-tRNA (MNXM741602)
Not balanced or not checked.
EC numbers: 2.1.2.9 (methionyl-tRNA formyltransferase)

The same reaction in each source database:
- BiGG FMETTRS (Methionyl-tRNA formyltransferase): N-Formylmethionyl-tRNA + H+ + 5,6,7,8-Tetrahydrofolate = 10-Formyltetrahydrofolate + L-Methionyl-tRNA (Met)
- BiGG FMETTRS_1 (Methionyl tRNA formyltransferase): N-Formylmethionyl-tRNA + 5,6,7,8-Tetrahydrofolate = 10-Formyltetrahydrofolate + L-Methionyl-tRNA (Met)
- BiGG FMETTRSm (Methionyl tRNA formyltransferase mitochondrial): N-Formylmethionyl-tRNA + H+ + 5,6,7,8-Tetrahydrofolate = 10-Formyltetrahydrofolate + L-Methionyl-tRNA (Met)
